STIP1 homology and U-box containing protein 1
KEGG ortholog K09561
Symbol: STUB1, CHIP
EC: 2.3.2.27

[Pathways]
Ubiquitin mediated proteolysis (map04120)
Protein processing in endoplasmic reticulum (map04141)

[Diseases]
Spinocerebellar ataxia (SCA) (H00063)
Autosomal recessive spinocerebellar ataxias (H01891)

[Functional classification]
KEGG Orthology (KO) > Brite Hierarchies > Protein families: genetic information processing > Chaperones and folding catalysts
KEGG Orthology (KO) > Brite Hierarchies > Protein families: genetic information processing > Membrane trafficking
KEGG Orthology (KO) > Brite Hierarchies > Protein families: genetic information processing > Ubiquitin system
Enzymes > 2. Transferases > 2.3  Acyltransferases > 2.3.2  Aminoacyltransferases > 2.3.2.27  RING-type E3 ubiquitin transferase
Chaperones and folding catalysts > Other chaperones and cochaperones > Others
Membrane trafficking > Autophagy > Aggrephagy > Other aggrephagy associated proteins
Ubiquitin system > Ubiquitin ligases (E3) > U-box type E3
Ubiquitin system > Ubiquitin ligases (E3) > Multi subunit type E3 > STUB1-CHIC2  complex

[Genes in model organisms]
Homo sapiens (human): STUB1
Mus musculus (house mouse): Stub1
Drosophila melanogaster (fruit fly): STUB1
Caenorhabditis elegans (nematode): chn-1
Arabidopsis thaliana (thale cress): CHIP
Rattus norvegicus (rat): Stub1
Danio rerio (zebrafish): stub1
Oryza sativa japonica (Japanese rice): 4337553, 4344499

[Cross-references]
GO: 0030544 0030911 0046332 0051879

[References]
Pabarcus MK et al. CYP3A4 ubiquitination by gp78 (the tumor autocrine motility factor receptor, AMFR) and CHIP E3 ligases. Arch Biochem Biophys 483:66-74 (2009) doi:10.1016/j.abb.2008.12.001
Schulman BA and Chen ZJ. Protein ubiquitination: CHIPping away the symmetry. Mol Cell 20:653-5 (2005) doi:10.1016/j.molcel.2005.11.019
